FTI 277
Rattus norvegicus, Comparative Toxicogenomics Database, MeSH C096856

Interactions in context:
- FTI 277 inhibits the reaction [Smoke analog results in increased phosphorylation of AKT1 protein] (PMID 19299917)
- FTI 277 inhibits the reaction [Smoke analog results in increased phosphorylation of MAPK1 protein] (PMID 19299917)
- FTI 277 inhibits the reaction [Smoke analog results in increased phosphorylation of MAPK3 protein] (PMID 19299917)
- FTI 277 inhibits the reaction [Smoke analog results in increased expression of MMP9 mRNA] (PMID 19299917)
- FTI 277 inhibits the reaction [Smoke analog results in increased secretion of MMP9 protein] (PMID 19299917)
